# LRRK2
Organism: Homo sapiens
Identifier: Q5S007
Protein name: Leucine-rich repeat serine/threonine-protein kinase 2

Regulation collected from pathway and interaction resources:
LRRK2 (Leucine-rich repeat serine/threonine-protein kinase 2) activates (majority of sources) or inhibits LRRK2 [BioGRID, DIP, HINT, IntAct, Kinexus, Lit-BM-17, PhosphoSite, SIGNOR, iPTMnet; PMID 17095157, 17447891, 19559761, 19733152, 20515039, 20595391, 21858031, 30858560, 18230735, 16269541, 16321986, 17260967, 17584768, 18397888, 18701920, 19302196, 19545277, 19712061, 19826009, 20041156, 20067578, 20090955, 21073465, 21159966, 21806997, 22004453, 22363216, 22423108, 22612223, 22952686, 23220480, 23241358, 24275654, 24510904, 24591621, 24904275, 26375402, 26824392, 27013965, 30635421, 32783917, 32814344, 34107286, 38127736, 38263358, 27357661, 19824698, 20108944, 20642453, 20659021, 21060682, 21378983, 22335897, 22952710, 23241745, 23453068, 23937259, 24351927, 24836358, 25009464, 25228699, 25816252, 27503089, 27832104, 28860483, 29212815, 32007961, 32317922, 33836114, 34125248, 34144124, 34315807, 34515301]
STUB1 (E3 ubiquitin-protein ligase CHIP) inhibits LRRK2 [HINT, IntAct, Lit-BM-17, SIGNOR; PMID 19196961, 24510904, 28320779, 29513927, 19536328]
PAK6 (Serine/threonine-protein kinase PAK 6) acts on LRRK2 [HINT, IntAct, Lit-BM-17, REACH; PMID 24510904, 26375402, 24947832, 29311810]
RAB29 (Ras-related protein Rab-29) acts on LRRK2 [HINT, IntAct, Lit-BM-17, REACH; PMID 24510904, 31552791, 38127736, 29212815]
ARFGAP1 (ADP-ribosylation factor GTPase-activating protein 1) activates LRRK2 [HINT, SIGNOR; PMID 22363216, 22423108, 29513927]
DVL1 (Segment polarity protein dishevelled homolog DVL-1) activates LRRK2 [Lit-BM-17, SPIKE, SignaLink3; PMID 19625296, 20006983, 23331499]
DVL2 (Segment polarity protein dishevelled homolog DVL-2) activates LRRK2 [IntAct, Lit-BM-17, SignaLink3; PMID 19625296, 20006983, 23331499]
DVL3 (Segment polarity protein dishevelled homolog DVL-3) activates LRRK2 [Lit-BM-17, SignaLink3; PMID 19625296, 20006983, 23331499]
ARHGEF7 (Rho guanine nucleotide exchange factor 7) activates LRRK2 [HINT, IntAct, SIGNOR; PMID 21048939, 25500533]
IKBKE (Inhibitor of nuclear factor kappa-B kinase subunit epsilon) acts on LRRK2 [REACH, Sparser, iPTMnet; PMID 22723946, 32210756]
PRKACA (cAMP-dependent protein kinase catalytic subunit alpha) inhibits LRRK2 [HINT, PhosphoSite, SIGNOR, iPTMnet; PMID 24351927, 24464040]
TBK1 (Serine/threonine-protein kinase TBK1) acts on LRRK2 [REACH, Sparser, iPTMnet; PMID 22723946, 32210756]
CDK5 (Cyclin-dependent kinase 5) acts on LRRK2 [PhosphoSite, REACH, Sparser, iPTMnet; PMID 26930193]
CHUK (Inhibitor of nuclear factor kappa-B kinase subunit alpha) acts on LRRK2 [REACH, Sparser, iPTMnet; PMID 22723946]
IKBKB (Inhibitor of nuclear factor kappa-B kinase subunit beta) acts on LRRK2 [REACH, Sparser, iPTMnet; PMID 22723946]
MID2 (E3 ubiquitin-protein ligase MID2) inhibits LRRK2 [SIGNOR; PMID 35266954]
NR3C1 (Glucocorticoid receptor) induces transcription of LRRK2 [ExTRI, NTNU.Curated; PMID 24064060]
hsa-miR-205-5p targets the mRNA of LRRK2 [miRTarBase; PMID 23125283]
Small molecules without a cited paper, each acts on LRRK2: 25141092, 3081361, 5330286 [CancerDrugsDB]
NRON acts on LRRK2 [LncRNADisease; PMID 21983832]
Phosphorylation at Ser3 by LRRK2 [PhosphoSite]
Phosphorylation at Ser5 by LRRK2 [PhosphoSite]
Phosphorylation at Thr424 by LRRK2 [PhosphoSite]
Phosphorylation at Thr524 by LRRK2 [PhosphoSite]
Phosphorylation at Thr776 by LRRK2 [PhosphoSite]
Phosphorylation at Thr826 by LRRK2 [PhosphoSite]
Phosphorylation at Thr833 by LRRK2 [PhosphoSite]
Phosphorylation at Thr838 by LRRK2 [PhosphoSite]
Phosphorylation at Ser910 by LRRK2 [PhosphoSite, REACH, RLIMS-P, Sparser; PMID 20659021, 23963789, 26517051, 27474410, 34004238]; PRKACA [PhosphoSite]
Phosphorylation at Ser935 by LRRK2 [PhosphoSite, REACH, RLIMS-P, Sparser; PMID 23963789, 24836358, 24917786, 27314038, 27474410, 27658356, 27799832, 34004238]; PRKACA [PhosphoSite]
Phosphorylation at Ser955 by LRRK2 [PhosphoSite, Sparser; PMID 34004238]
Phosphorylation at Ser973 by LRRK2 [PhosphoSite, Sparser; PMID 34004238]
Phosphorylation at Ser1124 by LRRK2 [PhosphoSite]
Phosphorylation at Ser1253 by LRRK2 [PhosphoSite]
Phosphorylation at Ser1283 by LRRK2 [PhosphoSite]
Phosphorylation at Ser1292 by LRRK2 [PhosphoSite, RLIMS-P; PMID 23241745, 24025585, 25009464, 25426138, 26251043, 26517051, 27297049, 27474410, 27799832, 27812199, 27832104, 28292328, 29166931, 29177506]
Phosphorylation at Tyr1332 by LRRK2 [PhosphoSite]
Phosphorylation at Thr1343 by LRRK2 [PhosphoSite, RLIMS-P; PMID 21603132, 24275654]
Phosphorylation at Ser1345 by LRRK2 [PhosphoSite]
Phosphorylation at Thr1348 by LRRK2 [PhosphoSite, RLIMS-P; PMID 21858031, 23924436]
Phosphorylation at Thr1357 by LRRK2 [PhosphoSite, RLIMS-P; PMID 23924436]
Phosphorylation at Thr1368 by LRRK2 [PhosphoSite]
Phosphorylation at Tyr1402 by LRRK2 [PhosphoSite]
Phosphorylation at Ser1403 by LRRK2 [PhosphoSite, SIGNOR; PMID 19824698]
Phosphorylation at Thr1404 by LRRK2 [PhosphoSite, SIGNOR; PMID 19824698]
Phosphorylation at Thr1410 by LRRK2 [PhosphoSite, RLIMS-P, SIGNOR; PMID 19824698, 21060682, 24942733, 25899482, 27832104]
Phosphorylation at Ser1443 by LRRK2 [PhosphoSite]; PRKACA [PhosphoSite]
Phosphorylation at Ser1444 by PRKACA [PhosphoSite, SIGNOR; PMID 24351927]; LRRK2 [PhosphoSite]
Phosphorylation at Ser1445 by LRRK2 [PhosphoSite]
Phosphorylation at Thr1452 by LRRK2 [PhosphoSite]
Phosphorylation at Ser1457 by LRRK2 [PhosphoSite]
Phosphorylation at Ser1467 by LRRK2 [PhosphoSite]
Phosphorylation at Thr1470 by LRRK2 [PhosphoSite]
Phosphorylation at Tyr1485 by LRRK2 [PhosphoSite]
Phosphorylation at Thr1491 by LRRK2 [PhosphoSite, RLIMS-P, SIGNOR; PMID 19824698, 24836358, 25009464, 26375402]
Phosphorylation at Thr1503 by LRRK2 [PhosphoSite, RLIMS-P; PMID 21806997]
Phosphorylation at Ser1508 by LRRK2 [PhosphoSite]
Phosphorylation at Ser1536 by LRRK2 [PhosphoSite]
Phosphorylation at Thr1612 by LRRK2 [PhosphoSite]
Phosphorylation at Ser1627 by CDK5 [PhosphoSite, REACH, Sparser; PMID 26930193]
Phosphorylation at Ser1647 by LRRK2 [PhosphoSite]
Phosphorylation at Thr1849 by LRRK2 [PhosphoSite]
Phosphorylation at Ser1853 by LRRK2 [PhosphoSite]
Phosphorylation at Thr1912 by LRRK2 [PhosphoSite]
Phosphorylation at Ser1913 by LRRK2 [PhosphoSite]
Phosphorylation at Thr1967 by LRRK2 [PhosphoSite, RLIMS-P, SIGNOR; PMID 19824698]
Phosphorylation at Thr1969 by LRRK2 [PhosphoSite, RLIMS-P, SIGNOR; PMID 19824698]
Phosphorylation at Thr2031 by LRRK2 [PhosphoSite, RLIMS-P, SIGNOR; PMID 20595391, 20642453]
Phosphorylation at Ser2032 by LRRK2 [KEA, PhosphoSite, SIGNOR; PMID 18397888, 20595391]
Phosphorylation at Thr2035 by LRRK2 [KEA, PhosphoSite, RLIMS-P, SIGNOR; PMID 18397888, 20595391, 21603132]
Phosphorylation at Ser2257 by LRRK2 [PhosphoSite]
Phosphorylation at Thr2483 by LRRK2 [PhosphoSite, RLIMS-P; PMID 25009464]
Phosphorylation at Thr2524 by LRRK2 [PhosphoSite]
Binding partners, no direction known: BAG2 [HINT, IntAct; PMID 24510904, 29513927]; BAG5 [HINT, IntAct, Lit-BM-17; PMID 19001729, 24510904, 24947832]; CBLB [HINT, IntAct; PMID 29513927, 32814053]; CDC37 [HINT, IntAct; PMID 18367605, 20642453, 22612223, 23075850, 16321986]; CDC42 [HINT, IntAct; PMID 21048939, 21454543]; CHGB [HINT, IntAct, Lit-BM-17; PMID 24510904, 29513927, 24947832]; CUEDC1 [HINT, IntAct; PMID 24510904, 29513927]; ECHS1 [IntAct, Lit-BM-17; PMID 24510904, 24947832]; GAK [HINT, IntAct, Lit-BM-17; PMID 24510904, 29513927, 24947832]; HSPA8 [HINT, IntAct; PMID 17400507, 23455607, 24510904, 29519959]; LRP6 [HINT, IntAct, Lit-BM-17; PMID 22899650, 27013965]; MAP1B [IntAct, Lit-BM-17; PMID 24754922, 21159966]; MATK [IntAct, Lit-BM-17; PMID 24510904, 24947832]; MBP [BioGRID, HINT; PMID 17706965, 16269541, 17260967, 17584768, 19826009, 21806997]; NDUFAF7 [HINT, IntAct; PMID 24510904, 29513927]; NEK1 [IntAct, Lit-BM-17; PMID 24510904, 24947832]; NUP133 [IntAct, Lit-BM-17; PMID 24947832, 24725412]; PPP1CA [IntAct, Lit-BM-17; PMID 23937259]; RAB32 [HINT, IntAct, Lit-BM-17; PMID 25360523, 31552791]; RPS20 [IntAct, Lit-BM-17; PMID 24947832, 24725412]; SFN [HINT, IntAct; PMID 24510904, 28202711]; SYNJ1 [BioGRID, HINT; PMID 27794539, 29054882]; TUBB [IntAct, Lit-BM-17; PMID 24275654, 18214993, 19545277, 24947832]; TUBB4A [IntAct, Lit-BM-17; PMID 24275654]; YWHAB [HINT, IntAct, Lit-BM-17; PMID 20642453, 24510904, 24947832]; YWHAE [HINT, IntAct; PMID 20642453, 23075850]; YWHAG [HINT, IntAct; PMID 20642453, 23075850, 28202711]; YWHAH [HINT, IntAct; PMID 20642453, 23075850, 29541021]; YWHAQ [HINT, IntAct, Lit-BM-17; PMID 20642453, 23075850, 24351927, 22612223, 24947832]; YWHAZ [HINT, IntAct, Lit-BM-17; PMID 20642453, 23075850, 24351927, 24510904, 24947832]

Intercellular roles and location: extracellular, intracellular, receptor
SIGNOR pathways: Parkinson
SignaLink pathways: WNT